Curated chemical-gene interactions, Comparative Toxicogenomics Database
Organism: Mus musculus

Effects on cell and tissue processes:
- the compound inhibits the reaction [Oxygen deficiency results in increased negative regulation of ATP biosynthetic process], in Myocytes, Cardiac, Cell Line (PMID 28942281)

Compound: ethaverine (MeSH C007639)
